Caption: Neurogenesis and synaptogenesis. Neurogenesis, the process of generating new neurons from neural stem cells (NSCs) and progenitor cells, is crucial during embryonic development and continues in specific brain regions, such as the hippocampus, into adulthood. This process is modulated by various factors, including physical exercise, environmental stimuli and growth factors like insulin‐like growth factor 1, which promotes NSCs proliferation and their differentiation into neurons and glial cells. Synaptogenesis, the formation of synapses between neurons, occurs predominantly during early brain development but persists throughout life as a critical aspect of neuroplasticity. This process facilitates neuronal communication, playing a fundamental role in learning, memory, and recovery from brain injuries.33 Neurotropic factors such as brain‐derived neurotrophic factor (BDNF) is crucial for neurogenesis in the hippocampus, promoting neural progenitor cell differentiation, dendritic morphogenesis, and synaptic plasticity. Its absence impairs connectivity without significantly reducing neuron numbers. BDNF supports NSCs survival by activating protective pathways and inhibiting apoptosis. It enhances synaptogenesis, glutamate release, α‐amino‐3‐hydroxy‐5‐methyl‐4‐isoxazolepropionic acid (AMPA), and N‐methyl‐d‐aspartate (NMDA) receptor activity, key for memory formation. Additionally, BDNF increases dendritic spine complexity, stabilizes synapses, and promotes synaptic plasticity by upregulating cell adhesion molecules (CAMs) like the neural cell adhesion molecule (NCAM), cadherins, and integrins.34, 35, 36, 37
Paper: A comprehensive review on adaptive plasticity and recovery mechanisms post‐acquired brain injury. Ravi Kumar Rajan, et al. Neuroprotection. 2025 Sep;3(3). PMC12699554, F1
Pathway figure: Neurogenesis and synaptogenesis
